Data on one enzyme class from the literature (BRENDA) (part 3 of 4)
Reaction: a (2S)-flavan-4-one + 2-oxoglutarate + O2 = a (2R,3R)-dihydroflavonol + succinate + CO2
Natural substrates and products in Phyllanthus emblica: a (2S)-flavan-4-one + 2-oxoglutarate + O2 -> a (2R,3R)-dihydroflavonol + succinate + CO2 [Kumar 2015]; eriodictyol + 2-oxoglutarate + O2 -> dihydroquercetin + succinate + CO2 [Kumar 2015]; naringenin + 2-oxoglutarate + O2 -> dihydrokaempferol + succinate + CO2 [Kumar 2015]
Metals and ions in Phyllanthus emblica: Fe2+ (required for activity) [Kumar 2015]
Activators (+) in Phyllanthus emblica: ascorbate (required for activity) [Kumar 2015]
Function in Phyllanthus emblica: evolution (the enzyme belongs to the Fe(II)- and 2-oxoglutarate-dependent dioxygenase (2-ODD) superfamily, sharing the conserved motif of pfam 03171. F3H has a jelly roll in the enzyme core, a typical structure shared by all 2-oxoglutarate-dependent dioxygenases including F3Hs. Phylogenetic and molecular evolutionary analyses) [Kumar 2015]; three-dimensional protein structure modeling, overview [Kumar 2015]; physiological function (flavanone 3-hydroxylase (F3H) is an important regulatory enzyme of the flavonoid pathway which catalyzes the stereospecific hydroxylation of (2S)-naringenin to form (2R,3R)-dihydroflavonol. These dihydroflavonols serve as intermediates for the biosynthesis of anthocyanidins and flavonols) [Kumar 2015]
Source tissue in Phyllanthus emblica: flower [Kumar 2015]; fruit [Kumar 2015]; leaf [Kumar 2015]
Subunits in Phyllanthus emblica: three-dimensional protein structure modeling, overview. F3H has a jelly roll in the enzyme core, a typical structure shared by all 2-oxoglutarate-dependent dioxygenases including F3Hs. Position between 194 and 295 amino acids represent the 2-oxoglutarate-ferrous(II) oxygenase superfamily domain which plays key role in catalyzing a redox reaction [Kumar 2015]
pH optimum in Phyllanthus emblica: 7 (assay at) [Kumar 2015]
Temperature optimum in Phyllanthus emblica: 37 °C (assay at) [Kumar 2015]
Cloning in Phyllanthus emblica: gene PeF3H, DNA and amino acid sequence determination and analysis, sequence comparisons and phylogenetic analysis, semi-quantitative RT-PCR enzyme expression analysis, recombinant expression in Escherichia coli tsrain M15 pREP-4 [Kumar 2015]
Natural substrates and products in x Ascocenda: a (2S)-flavan-4-one + 2-oxoglutarate + O2 -> a (2R,3R)-dihydroflavonol + succinate + CO2 [Khumkarjorn 2017]; naringenin + 2-oxoglutarate + O2 -> dihydrokaempferol + succinate + CO2 [Khumkarjorn 2017]
Metals and ions in x Ascocenda: Fe2+ (required for catalytic activity) [Khumkarjorn 2017]
Activators (+) in x Ascocenda: ascorbate (required) [Khumkarjorn 2017]
KM in x Ascocenda: 0.207 mM for naringenin (pH 8.0, 45°C) [Khumkarjorn 2017]
Source tissue in x Ascocenda: flower (enzyme expression analysis of AcF3H at different developmental stages and in different parts of the flower, overview. The highest enzyme expression occurs when the petals turned pale-orange) [Khumkarjorn 2017]; petal [Khumkarjorn 2017]
Subunits in x Ascocenda: x * 41220, sequence calculation, x * 41500, recombinant enzyme, SDS-PAGE [Khumkarjorn 2017]
pH optimum in x Ascocenda: 8 (recombinant enzyme) [Khumkarjorn 2017]
Temperature optimum in x Ascocenda: 35 °C (recombinant enzyme) [Khumkarjorn 2017]
pI in x Ascocenda: 5.1 (sequence calculation) [Khumkarjorn 2017]
Thermal stability in x Ascocenda: 20-50 °C (recombinant enzyme, stable at 20-45°C, loss of activity above 45°C, inactivation at 60°C) [Khumkarjorn 2017]
Cloning in x Ascocenda: gene F3H cloned from petals, DNA and amino acid sequence determination and analysis, sequence comparisons and phylogenetic analysis and tree, quantitative RT-PCR enzyme expression analysis, recombinant expression in Escherichia coli strain BL21 [Khumkarjorn 2017]
Natural substrates and products in Fragaria x ananassa: naringenin + 2-oxoglutarate + O2 -> dihydrokaempferol + succinate + CO2 [Flores 2014]
Substrates and products in Fragaria x ananassa: eriodictyol + 2-oxoglutarate + O2 -> (2R,3R)-dihydroquercetin + succinate + CO2 [Halbwirth 2006a]; naringenin + 2-oxoglutarate + O2 => (2R,3R)-dihydrokaempferol + succinate + CO2 [Halbwirth 2006a]; development of a reverse phase (C18) HPLC method (with elutant ethylacetate) for the determination of flavanone 3beta-hydroxylase and other enzyme activities based on the determination of the compounds produced and consumed on the enzymatic reaction in just one chromatographic analysis, method optimisation considering kinetic studies to establish the optimal assay incubation time [Flores 2014]; naringenin + O2 + 2-oxoglutarate -> dihydrokaempferol + succinate + CO2 [Flores 2014]
Source tissue in Fragaria x ananassa: fruit [Halbwirth 2006a, Flores 2014]; berry [Flores 2014]
pH optimum in Fragaria x ananassa: 7.3 (assay at) [Flores 2014]
Temperature optimum in Fragaria x ananassa: 30 °C (assay at) [Flores 2014]
Purification in Fragaria x ananassa: Sephadex G25 column gel filtration [Halbwirth 2006a]
Application in Fragaria x ananassa: analysis (an HPLC method for the determination of phenylalanine ammonia-lyase, flavanone 3-hydroxylase and flavonol synthase enzyme activity is proposed. This method is based on the determination of the compounds produced and consumed on the enzymatic reaction in just one chromatographic analysis. Optimisation of the method consideres kinetic studies to establish the incubation time to perform the assay. The method is an approach to measure the activities of the three enzymes simultaneously increasing the rapidity, selectivity and sensitivity over other exiting methods) [Flores 2014]
Natural substrates and products in Vaccinium myrtillus: naringenin + 2-oxoglutarate + O2 -> dihydrokaempferol + succinate + CO2 [Flores 2014]
Substrates and products in Vaccinium myrtillus: development of a reverse phase (C18) HPLC method (with elutant ethylacetate) for the determination of flavanone 3beta-hydroxylase and other enzyme activities based on the determination of the compounds produced and consumed on the enzymatic reaction in just one chromatographic analysis, method optimisation considering kinetic studies to establish the optimal assay incubation time [Flores 2014]
Function in Vaccinium myrtillus: physiological function (the F3H gene, which encodes flavanone 3-hydroxylase, is a key regulatory gene in the flavonoid biosynthetic pathway for production of flavonoids and anthocyanins. Anthocyanins accumulate mainly in blueberry fruits, while flavonols are mainly found in leaves and stems) [Zhang 2017]
Source tissue in Vaccinium myrtillus: berry [Flores 2014]; fruit [Flores 2014]; fruit (pink and blue, high expression level) [Zhang 2017]; leaf (high expression level in young leaves) [Zhang 2017]; tissue enzyme expression pattern analysis, the enzyme is ubiquitously expressed [Zhang 2017]; stem (high expression level) [Zhang 2017]
Cloning in Vaccinium myrtillus: gene VcF3H, DNA and amino acid sequence determination and analysis, sequence comparisons, quantitative RT-PCR enzyme expression analysis, recombinant expression in Arabidopsis thaliana increasing the anthocyanin content in leaves without increasing the flavonol content [Zhang 2017]
Natural substrates and products in Artemisia annua: naringenin + 2-oxoglutarate + O2 -> dihydrokaempferol + succinate + CO2 [Xiong 2016]
Metals and ions in Artemisia annua: Fe2+ (required for activity) [Xiong 2016]
KM in Artemisia annua: Michaelis-Menten kinetics [Xiong 2016]; 0.218 mM for naringenin (pH 8.5, 35°C, recombinant His-tagged enzyme) [Xiong 2016]
Source tissue in Artemisia annua: the AaF3H transcripts are accumulated in the cultivar with higher level of flavonoids than that with lower level of flavonoids [Xiong 2016]
Variants in Artemisia annua: biotecnology (AaF3H is a potential target for regulation of flavonoids biosynthesis in Artemisia annua through metabolic engineering) [Xiong 2016]
Subunits in Artemisia annua: x * 41180, sequence calculation [Xiong 2016]
pH optimum in Artemisia annua: 8.5 [Xiong 2016]
Temperature optimum in Artemisia annua: 35 °C [Xiong 2016]
pI in Artemisia annua: 5.67 (sequence calculation) [Xiong 2016]
Cloning in Artemisia annua: gene F3H, DNA and amino acid sequence determination and analysis, phylogenetic tree, semi-quantitative RT-PCR enzyme expression analysis, recombinant expression of His-tagged enzyme in Escherichia coli strain BL21(DE3) [Xiong 2016]
Purification in Artemisia annua: recombinant His-tagged enzyme from Escherichia coli strain BL21(DE3) by nickel affinity chromatography [Xiong 2016]
Natural substrates and products in Lycium chinense: a (2S)-flavan-4-one + 2-oxoglutarate + O2 -> a (2R,3R)-dihydroflavonol + succinate + CO2 [Song 2016]; naringenin + 2-oxoglutarate + O2 -> dihydrokaempferol + succinate + CO2 [Song 2016]
Function in Lycium chinense: metabolism (positive correlation between absisic acid and LcF3H expression level) [Song 2016]; physiological function (the flavanone 3-hydroxylase (F3H) gene which encodes flavanone 3-hydroxylase, is essential in flavonoids biosynthetic pathway. Lycium chinense (L. chinense) is a deciduous woody perennial halophyte that grows under a large variety of environmental conditions and survives under extreme drought stress, possible relationship between the oxidative damage and the regulation of LcF3H gene expression in Lycium chinense under drought stress) [Song 2016]
Expression in Lycium chinense: down-regulated (the transcript levels of LcF3H shows significant decrease when plants are treated by exogenous nordihydroguaiaretic acid (100 mM) application together with drought stress treatment comparing to that treated with drought stress alone, the decrease in LcF3H expression under drought stress is less in overexpressing lines compared to the control plants) [Song 2016]; positive correlation between absisic acid and LcF3H expression level [Song 2016]
Source tissue in Lycium chinense: flower [Song 2016]; leaf (primordial leaf, young leaf (highest level), and mature leaf) [Song 2016]; tissue pattern of enzyme expression, overview [Song 2016]; root (low expression level) [Song 2016]; seedling [Song 2016]; stem [Song 2016]
Cloning in Lycium chinense: gene LcF3H, DNA and amino acid sequence determination and analysis, phylogenetic analysis, quantitative PCR enzyme expression analysis, recombinant expression in Escherichia coli strain BL21(DE3), recombinant overexpression in leaves of Nicotiana tabacum cv. Xanthinc via transformation with Agrobacterium tumefaciens strain EHA105, overexpression of heterogenous LcF3H enhances the expression levels of downstream genes but does not cause alteration in the expression of upstream genes including endogenous F3H of Nicotiana tabacum. The enzyme's overexpression does cause a significant increase in the content of three major flavan-3-ols, catechin, epicatechin and epigallocatechin [Song 2016]
Natural substrates and products in Triticum aestivum: a flavanone + 2-oxoglutarate + O2 -> a dihydroflavonol + succinate + CO2 [Himi 2011]
Metals and ions in Triticum aestivum: Fe2+ (required, two histidines and one aspartic acid of the pfam03171 motif are sites for putative iron binding) [Himi 2011]
Function in Triticum aestivum: evolution (the F3H isozymes have a unique motif of pfam03171 that is maintained in the superfamily of 2-oxoglutarate and Fe(II)-dependent oxygenases) [Himi 2011]; metabolism (flavanone 3-hydroxylase is a key enzyme at a diverging point of the flavonoid pathway leading to production of different pigments: phlobaphene, proanthocyanidin, and anthocyanin, flavonoid biosynthetic pathway, overview) [Himi 2011]; physiological function (the enzyme is involved in the red pigmentation of grain tissues, overview) [Himi 2011]
Source tissue in Triticum aestivum: coleoptile [Himi 2011]; the F3H gene is highly activated in the red grains and coleoptiles, no expression in white grains [Himi 2011]; the F3H gene is highly activated in the red grains and coleoptiles, only slight expression in white grains [Himi 2011]; seed [Himi 2011]
Cloning in Triticum aestivum: gene F3H-B1 and a fourth gene F3H-B2, a nonhomologous duplication of F3H-B1, DNA and amino acid sequence determination and analysis, sequence comparisons and phylogenetic tree [Himi 2011]; gene F3H-D1, DNA and amino acid sequence determination and analysis, sequence comparisons and phylogenetic tree [Himi 2011]; gene F3HA1, DNA and amiino acid sequence determination and analysis, sequence comparisons and phylogenetic tree, a recognition site of bZIP-type transcription factor (bZIP911) occurs in the promoter of F3H-A1 [Himi 2011]
Natural substrates and products in Arabidopsis thaliana: naringenin + 2-oxoglutarate + O2 -> (2R,3R)-dihydrokaempferol + succinate + CO2 (the F3H gene is coordinately expressed with chalcone synthase and chalcone isomerase in seedlings. The F3H gene may represent a pivotal point in the regulation of flavonoid biosynthesis) [Pelletier 1996]
Substrates and products in Arabidopsis thaliana: naringenin + 2-oxoglutarate + O2 -> dihydrokaempferol + succinate + O2 + 2 H2O [Turnbull 2004]; (2S)-naringenin + 2-oxoglutarate + O2 -> (2R,3R)-dihydrokaempferol + succinate + CO2 (enzyme is stereospecific for (S)-naringenin) [Owens 2008]
KM in Arabidopsis thaliana: 0.024 mM for (2S)-naringenin (25°C) [Owens 2008]
Specific activity in Arabidopsis thaliana: 25 µmol/min/mg (25°C) [Owens 2008]
Source tissue in Arabidopsis thaliana: seedling (etiolated) [Pelletier 1996]
Variants in Arabidopsis thaliana: in mutants lacking flavanone 3beta-hydroxylase, the enzymes flavonol synthase EC 1.14.11.23, and anthocyanidin synthase, EC 1.14.11.19, can partially compensate for its activity in vivo [Owens 2008]
pH optimum in Arabidopsis thaliana: 8.5-8.7 [Owens 2008]
Temperature optimum in Arabidopsis thaliana: 40 °C [Owens 2008]
Thermal stability in Arabidopsis thaliana: 30 °C (stable up to) [Owens 2008]
Natural substrates and products in Ribes rubrum: naringenin + 2-oxoglutarate + O2 -> dihydrokaempferol + succinate + CO2 [Flores 2014]
Substrates and products in Ribes rubrum: development of a reverse phase (C18) HPLC method (with elutant ethylacetate) for the determination of flavanone 3beta-hydroxylase and other enzyme activities based on the determination of the compounds produced and consumed on the enzymatic reaction in just one chromatographic analysis, method optimisation considering kinetic studies to establish the optimal assay incubation time [Flores 2014]; naringenin + O2 + 2-oxoglutarate -> dihydrokaempferol + succinate + CO2 [Flores 2014]
Source tissue in Ribes rubrum: berry [Flores 2014]; fruit [Flores 2014]
pH optimum in Ribes rubrum: 7.3 (assay at) [Flores 2014]
Temperature optimum in Ribes rubrum: 30 °C (assay at) [Flores 2014]
Application in Ribes rubrum: analysis (an HPLC method for the determination of phenylalanine ammonia-lyase, flavanone 3-hydroxylase and flavonol synthase enzyme activity is proposed. This method is based on the determination of the compounds produced and consumed on the enzymatic reaction in just one chromatographic analysis. Optimisation of the method consideres kinetic studies to establish the incubation time to perform the assay. The method is an approach to measure the activities of the three enzymes simultaneously increasing the rapidity, selectivity and sensitivity over other exiting methods) [Flores 2014]
Natural substrates and products in Pohlia nutans: a (2S)-flavan-4-one + 2-oxoglutarate + O2 -> a (2R,3R)-dihydroflavonol + succinate + CO2 [Li 2017]; naringenin + 2-oxoglutarate + O2 -> dihydrokaempferol + succinate + CO2 [Li 2017]
Metals and ions in Pohlia nutans: Fe2+ (required for activity) [Li 2017]
Activators (+) in Pohlia nutans: ascorbate (required) [Li 2017]
Function in Pohlia nutans: physiological function (the enzyme plays a role in plant salt stress resistance. PnF3H transcripts are induced by various stress and may play a positive role in stress tolerance) [Li 2017]
Expression in Pohlia nutans: up-regulated (PnF3H expression levels increase by 2.49fold at 1 h and then slightly decrease to 1.47fold at 24 h with cold treatment. For the simulated drought stress (i.e. 20% PEG 6000), the PnF3H expression levels enhance by 2.39fold at 3 h and the transcript abundance remains high up to 12 h. In the UV-B radiation, the PnF3H expression levels increase and reach the maximum level of 4.57fold at 3 h. After exogenous abscisic acid treatment, the PnF3H expression levels increase quickly and reach the maximum level of 2.57fold at 0.5 h) [Li 2017]
Variants in Pohlia nutans: construction of transgenic Arabidospis thaliana plants expressing the enzyme from Pohlia nutans, the Agrobacterium tumefaciens-mediated transformation of gene PnF3H confers tolerance to salt stress and abscisic acid treatment in transgenic Arabidopsis, naringenin-feeding experiments and flavonoid metabolism profiling by HPLC analysis, phenotype, overview [Li 2017]
Cloning in Pohlia nutans: gene PnF3H, DNA and amino acid sequence determination and analysis, sequence comparisons and phylogenetic analysis and tree, quantitative real-time PCR enzyme expression analysis, functional recombinant expression in Arabidopsis thaliana ecotype Col-0 via Agrobacterium tumefaciens-mediated transformation conferring tolerance to salt stress and abscisic acid treatment in transgenic Arabidopsis, recombinant expression of GFP-tagged enzyme in Arabidopsis thaliana [Li 2017]
Natural substrates and products in Solanum lycopersicum: naringenin + 2-oxoglutarate + O2 -> (2R,3R)-dihydrokaempferol + succinate + CO2 (enzyme is involved in anthocyanin pathway) [O'Neill 1990]; naringenin + 2-oxoglutarate + O2 -> dihydrokaempferol + succinate + CO2 [Lovdal 2010]
Function in Solanum lycopersicum: metabolism (the enzyme is involved in the flavonoid and phenylpropanoid biosynthesis pathway, overview) [Lovdal 2010]
Expression in Solanum lycopersicum: up-regulated (flavanone 3-hydroxylase expression increases in response to N depletion, in agreement with a corresponding increase in flavonoid and caffeoyl content in tomato leaves, and/or to lower temperatures, overview. The effects of N depletion are apparently mediated through the overall regulators of the pathway the MYB transcription factor ANT1, ANTHOCYANIN 1, and SlJAF13, a bHLH transcription factor orthologue of petunia JAF13 and maize RED genes) [Lovdal 2010]
Source tissue in Solanum lycopersicum: hypocotyl [O'Neill 1990]; leaf [Lovdal 2010]
Cloning in Solanum lycopersicum: enzyme expression analysis by real-time RT-PCR [Lovdal 2010]
Natural substrates and products in Reaumuria songarica: a flavanone + 2-oxoglutarate + O2 -> a dihydroflavonol + succinate + CO2 [Liu 2013]
Metals and ions in Reaumuria songarica: Fe2+ (required, amino acid residues His76, His218, Asp220 and His275 are involved in binding of the ferrous iron) [Liu 2013]
Function in Reaumuria songarica: the Arg285-X-Ser287 motif (RXS) takes part in 2-oxoglutarate binding [Liu 2013]
Expression in Reaumuria songarica: up-regulated (rapid increase in gene expression of RsF3H under stress, both UV-B radiation and drought stress induce an increase in RsF3H enzyme activity and the accumulation of the products in the flavonoid biosynthetic pathway (total flavonoid and anthocyanin), overview) [Liu 2013]
Subunits in Reaumuria songarica: x * 41350, sequence calculation [Liu 2013]
Molecular weight in Reaumuria songarica: 41350 Da (x * 41350, sequence calculation) [Liu 2013]
pI in Reaumuria songarica: 5.01 (sequence calculation) [Liu 2013]
Cloning in Reaumuria songarica: gene F3H, DNA and amino acid sequence determination and analysis, sequence comparison and phylogenetic tree, quantitative real-time RT-PCR expression analysis [Liu 2013]
Natural substrates and products in Ribes nigrum: naringenin + 2-oxoglutarate + O2 -> dihydrokaempferol + succinate + CO2 [Flores 2014]
Substrates and products in Ribes nigrum: development of a reverse phase (C18) HPLC method (with elutant ethylacetate) for the determination of flavanone 3beta-hydroxylase and other enzyme activities based on the determination of the compounds produced and consumed on the enzymatic reaction in just one chromatographic analysis, method optimisation considering kinetic studies to establish the optimal assay incubation time [Flores 2014]; naringenin + O2 + 2-oxoglutarate -> dihydrokaempferol + succinate + CO2 [Flores 2014]
Source tissue in Ribes nigrum: berry [Flores 2014]; fruit [Flores 2014]
pH optimum in Ribes nigrum: 7.3 (assay at) [Flores 2014]
Temperature optimum in Ribes nigrum: 30 °C (assay at) [Flores 2014]
Application in Ribes nigrum: analysis (an HPLC method for the determination of phenylalanine ammonia-lyase, flavanone 3-hydroxylase and flavonol synthase enzyme activity is proposed. This method is based on the determination of the compounds produced and consumed on the enzymatic reaction in just one chromatographic analysis. Optimisation of the method consideres kinetic studies to establish the incubation time to perform the assay. The method is an approach to measure the activities of the three enzymes simultaneously increasing the rapidity, selectivity and sensitivity over other exiting methods) [Flores 2014]
Substrates and products in Tulipa hybrid cultivar: (2S)-naringenin + 2-oxoglutarate + O2 -> (2R,3R)-dihydrokaempferol + succinate + CO2 [Beerhues 1989]; eriodictyol + 2-oxoglutarate + O2 -> (2R,3R)-dihydroquercetin + succinate + CO2 (50% of the activity with naringenin) [Beerhues 1989]
Metals and ions in Tulipa hybrid cultivar: Fe2+ [Beerhues 1989]
Inhibitors (-) in Tulipa hybrid cultivar: diethyldicarbonate (0.5 mM, 10% inhibition; 2 mM, complete inhibition; slight) [Beerhues 1989]; EDTA (2 mM, complete inhibition) [Beerhues 1989]; KCN (5 mM, 72% inhibition) [Beerhues 1989]; p-chloromercuribenzoate (no inhibition) [Beerhues 1989]
Source tissue in Tulipa hybrid cultivar: anther (tapetum-bound) [Beerhues 1989]
pH optimum in Tulipa hybrid cultivar: 7.5 [Beerhues 1989]
Substrates and products in Glycine soja: (2S)-naringenin + 2-oxoglutarate + O2 -> (2R,3R)-dihydrokaempferol + succinate + CO2 (F3H) [Cheng 2009]
Function in Glycine soja: evolution (no significant genetic differentiation is found between cultivated soybean, Glycine max, and its wild relative, Glycine soja, in the target gene, despite of considering bottleneck and founder effect during domestication. The F3H gene might have experienced gene introgressions or diversifying selection events during domestication process, gene F3H2 appears to evolve under positive selection and enjoy a faster evolutionary rate) [Cheng 2013]; physiological function (flavanone 3-hydroxylase is involved in the biosynthesis of flavonoids, which play diverse roles in stress responses) [Cheng 2013]
Cloning in Glycine soja: cloned into the pGEM T-easy plasmid vector and transformed into DH5alpha Escherichia coli competent cells [Cheng 2009]; gene F3H2, genotyping in Glycine soja cultivars and accessions, phylogenetic analysis [Cheng 2013]
Application in Glycine soja: agriculture (the aim is to identify the soybean mosaic virus resistance associated single nucleotide polymorphism in the IFS1, IFS2 and F3H gene by association mapping in order to develop valuable genetic markers for future soybean mosaic virus resistance breeding efforts in soybean) [Cheng 2009]
Function in Rhododendron x pulchrum: metabolism (part of flavonoid biosynthetic pathway) [Nakatsuka 2008]
Expression in Rhododendron x pulchrum: down-regulated (decrease at stage of flowering) [Nakatsuka 2008]
Source tissue in Rhododendron x pulchrum: leaf (low amount) [Nakatsuka 2008]; petal [Nakatsuka 2008]; sepal [Nakatsuka 2008]; stamen [Nakatsuka 2008]
Cloning in Rhododendron x pulchrum: expression in Escherichia coli JM109 [Nakatsuka 2008]
Natural substrates and products in Nelumbo nucifera: a (2S)-flavan-4-one + 2-oxoglutarate + O2 -> a (2R,3R)-dihydroflavonol + succinate + CO2 [Chaipanya 2017]
Function in Nelumbo nucifera: physiological function (F3H is a key regulator for the flavonoid biosynthesis pathway and plays a role in accumulation of anthocyanin pigments in the vacuole) [Chaipanya 2017]
Source tissue in Nelumbo nucifera: expression of F3H is specifically regulated in petals and stamens. The F3H expression is slightly diminished in petals of cultivar Satabankacha at the fully-opening stage, whereas it is detected in the cultivar Buntharik only when white petals are tinted with pink. [Chaipanya 2017]; petal [Chaipanya 2017]; stamen [Chaipanya 2017]
Variants in Nelumbo nucifera: method evaluation for RNAi-mediated silencing downregulation of F3H expression, vector pJA8F3H is efficient and can be used as a transformation vector to transiently suppress F3H expression in waterlily or lotus [Chaipanya 2017]
Cloning in Nelumbo nucifera: gene F3H, DNA and amino acid sequence determination and analysis, sequence comparisons and phylogenetic analysis, semi-quantitative RT-PCR enzyme expression analysis [Chaipanya 2017]

Enzyme: EC 1.14.11.9: flavanone 3-dioxygenase.
Protein in Phyllanthus emblica: F3H (T1UPN7) (ten year old healthy tree growing in the botanical garden of Panjab University, Chandigarh, India under natural conditions) [Kumar 2015]
Names used in Phyllanthus emblica: F3H [Kumar 2015]; flavanone 3-hydroxylase [Kumar 2015]; PeF3H [Kumar 2015]
Protein in x Ascocenda: J9QYL0 (var. Subun) [Khumkarjorn 2017]
Names used in x Ascocenda: AcF3H [Khumkarjorn 2017]; F3H [Khumkarjorn 2017]; flavanone 3-hydroxylase [Khumkarjorn 2017]
Protein in Fragaria x ananassa: studied in [Halbwirth 2006a]; FrF3H1 (Q66ME9) [Flores 2014]
Names used in Fragaria x ananassa: FHT [Halbwirth 2006a, Flores 2014]; flavanone 3-hydroxylase [Halbwirth 2006a]; flavanone 3beta-hydroxylase [Flores 2014]
Protein in Vaccinium myrtillus: f3h (Q8H249) [Flores 2014, Zhang 2017]
Names used in Vaccinium myrtillus: F3H [Flores 2014, Zhang 2017]; FHT [Flores 2014]; flavanone 3beta-hydroxylase [Flores 2014]; flavanone 3-hydroxylase [Zhang 2017]; VcF3H [Zhang 2017]
Protein in Artemisia annua: studied in [Xiong 2016]
Names used in Artemisia annua: AaF3H [Xiong 2016]; F3H [Xiong 2016]; flavanone 3-hydroxylase [Xiong 2016]
Protein in Lycium chinense: A0A068EM79 [Song 2016]
Names used in Lycium chinense: flavanone 3-hydroxylase [Song 2016]; LcF3H [Song 2016]
Protein in Triticum aestivum: C0SPH1, C0SPH2, C0SPH3 (C0SPH1: gene F3HA1; diverse wheat lines, F3H gene F3HA1; C0SPH2: gene F3H-B1; diverse wheat lines, F3H gene F3H-B1, and a fourth gene F3H-B2, a nonhomologous duplication of F3H-B1; C0SPH3: gene F3H-D1; diverse wheat lines, F3H gene F3H-D1) [Himi 2011]
Names used in Triticum aestivum: F3H [Himi 2011]; flavanone 3-hydroxylase [Himi 2011]
Protein in Arabidopsis thaliana: studied in [Pelletier 1996, Turnbull 2004, Owens 2008]
Names used in Arabidopsis thaliana: FHT [Turnbull 2004]; flavanone 3beta-hydroxylase [Turnbull 2004]
Protein in Ribes rubrum: A0A172MJX5 [Flores 2014]
Names used in Ribes rubrum: F3H [Flores 2014]; FHT [Flores 2014]; flavanone 3beta-hydroxylase [Flores 2014]
Protein in Pohlia nutans: studied in [Li 2017]
Names used in Pohlia nutans: F3H [Li 2017]; flavanone 3-hydroxylase [Li 2017]; PnF3H [Li 2017]
Protein in Solanum lycopersicum: studied in [O'Neill 1990]; structural gene F3H [Lovdal 2010]
Names used in Solanum lycopersicum: F3H [Lovdal 2010]; flavanone 3-hydroxylase [Lovdal 2010]
Protein in Reaumuria songarica: H6WAT2 (gene F3H) [Liu 2013]
Names used in Reaumuria songarica: F3H [Liu 2013]; flavanone 3-hydroxylase [Liu 2013]
Protein in Ribes nigrum: A0A0C7DVW3 [Flores 2014]
Names used in Ribes nigrum: FHT [Flores 2014]; flavanone 3beta-hydroxylase [Flores 2014]
Protein in Tulipa hybrid cultivar: c.v. Apeldoorn [Beerhues 1989]
Protein in Glycine soja: 33 Chinese soybean accessions including 16 Glycine soja and 17 Glycine max [Cheng 2009]; gene F3H2, 33 soybean accessions, including 16 cultivars [Cheng 2013]
Names used in Glycine soja: F3H [Cheng 2009, Cheng 2013]; flavanone 3-hydroxylase [Cheng 2009, Cheng 2013]
Protein in Rhododendron x pulchrum: RpF3H (A9ZMJ3) [Nakatsuka 2008]
Names used in Rhododendron x pulchrum: F3H [Nakatsuka 2008]; flavanone 3-hydroxylase [Nakatsuka 2008]
Protein in Nelumbo nucifera: F3H (V9P4G8) (cv. Buntharik (white petal lotus) and cv. Satabankacha (pink petal lotus)) [Chaipanya 2017]
Names used in Nelumbo nucifera: F3H [Chaipanya 2017]; flavanone 3-hydroxylase [Chaipanya 2017]

References:
[Beerhues 1989] Beerhues, L.; Forkmann, G.; Schoepker, H.; Stotz, G.; Wiermann, R. Flavanone 3-hydroxylase and dihydroflavonol oxygenase activities in anthers of Tulipa. The significance of the tapetum fraction in flavonoid metabolism (1989), J. Plant Physiol., 133, 743-746.
[O'Neill 1990] O'Neill, S.D.; Tong, Y.; Spoerlein, B.; Forkmann, G.; Yoder, J.I. Molecular genetic analysis of chalcone synthase in Lycopersicon esculentum and an anthocyanin-deficient mutant (1990), Mol. Gen. Genet., 224, 279-288.
[Pelletier 1996] Pelletier, M.K.; Shirley, B.W. Analysis of flavanone 3-hydroxylase in Arabidopsis seedlings. Coordinate regulation with chalcone synthase and chalcone isomerase (1996), Plant Physiol., 111, 339-345.
[Turnbull 2004] Turnbull, J.J.; Nakajima, J.; Welford, R.W.; Yamazaki, M.; Saito, K.; Schofield, C.J. Mechanistic studies on three 2-oxoglutarate-dependent oxygenases of flavonoid biosynthesis: anthocyanidin synthase, flavonol synthase, and flavanone 3beta-hydroxylase (2004), J. Biol. Chem., 279, 1206-1216.
[Halbwirth 2006a] Halbwirth, H.; Puhl, I.; Haas, U.; Jezik, K.; Treutter, D.; Stich, K. Two-phase flavonoid formation in developing strawberry (Fragaria x ananassa) fruit (2006), J. Agric. Food Chem., 54, 1479-1485.
[Owens 2008] Owens, D.K.; Crosby, K.C.; Runac, J.; Howard, B.A.; Winkel, B.S. Biochemical and genetic characterization of Arabidopsis flavanone 3beta-hydroxylase (2008), Plant Physiol. Biochem., 46, 833-843.
[Cheng 2009] Cheng, H.; Yang, H.; Zhang, D.; Gai, J.; Yu, D. Polymorphisms of soybean isoflavone synthase and flavanone 3-hydroxylase genes are associated with soybean mosaic virus resistance (2009), Mol. Breed., 25, 13-24.
[Nakatsuka 2008] Nakatsuka, A.; Mizuta, D.; Kii, Y.; Miyajima, I.; Kobayashi, N. Isolation and expression analysis of flavonoid biosynthesis genes in evergreen azalea (2008), Sci. Hortic., 118, 314-320.
[Lovdal 2010] Lovdal, T.; Olsen, K.M.; Slimestad, R.; Verheul, M.; Lillo, C. Synergetic effects of nitrogen depletion, temperature, and light on the content of phenolic compounds and gene expression in leaves of tomato (2010), Phytochemistry, 71, 605-613.
[Himi 2011] Himi, E.; Maekawa, M.; Noda, K. Differential expression of three flavanone 3-hydroxylase genes in grains and coleoptiles of wheat (2011), Int. J. Plant Genomics, 2011, 369460.
[Liu 2013] Liu, M.; Li, X.; Liu, Y.; Cao, B. Regulation of flavanone 3-hydroxylase gene involved in the flavonoid biosynthesis pathway in response to UV-B radiation and drought stress in the desert plant, Reaumuria soongorica (2013), Plant Physiol. Biochem., 73C, 161-167.
[Cheng 2013] Cheng, H.; Wang, J.; Chu, S.; Yan, H.L.; Yu, D. Diversifying selection on flavanone 3-hydroxylase and isoflavone synthase genes in cultivated soybean and its wild progenitors (2013), PLoS ONE, 8, e54154.
[Flores 2014] Flores, G.; de la Pena Moreno, F.; Blanch, G.P.; del Castillo, M.L. Phenylalanine ammonia-lyase, flavanone 3beta-hydroxylase and flavonol synthase enzyme activity by a new in vitro assay method in berry fruits (2014), Food Chem., 153, 130-133 .
[Chaipanya 2017] Chaipanya, C.; Saetiew, K.; Arunyanart, S.; Parinthawong, N. Isolation and expression analysis of the flavanone 3-hydroxylase genes in lotus (Nelumbo nucifera Gaertn.), waterlily (Nymphaea sp.) and transient silencing in waterlily (2017), Chiang Mai J. Sci., 44, 427-437 .
[Zhang 2017] Zhang, C.; Guo, Q.; Liu, Y.; Liu, H.; Wang, F.; Jia, C. Molecular cloning and functional analysis of a flavanone 3-hydroxylase gene from blueberry (2017), J. Hortic. Sci. Biotechnol., 92, 57-64 .
[Kumar 2015] Kumar, A.; Singh, B.; Singh, K. Functional characterization of flavanone 3-hydroxylase gene from Phyllanthus emblica (L.) (2015), J. Plant Biochem. Biotechnol., 24, 453-460 .
[Khumkarjorn 2017] Khumkarjorn, N.; Thanonkeo, S.; Yamada, M.; Thanonkeo, P. Cloning and expression analysis of a flavanone 3-hydroxylase gene in Ascocenda orchid (2017), J. Plant Biochem. Biotechnol., 26, 179-190 .
[Li 2017] Li, C.; Liu, S.; Yao, X.; Wang, J.; Wang, T.; Zhang, Z.; Zhang, P.; Chen, K. PnF3H, a flavanone 3-hydroxylase from the Antarctic moss Pohlia nutans, confers tolerance to salt stress and ABA treatment in transgenic Arabidopsis (2017), Plant Growth Regul., 83, 489-500 .
[Xiong 2016] Xiong, S.; Tian, N.; Long, J.; Chen, Y.; Qin, Y.; Feng, J.; Xiao, W.; Liu, S. Molecular cloning and characterization of a flavanone 3-hydroxylase gene from Artemisia annua L. (2016), Plant Physiol. Biochem., 105, 29-36 .
[Song 2016] Song, X.; Diao, J.; Ji, J.; Wang, G.; Guan, C.; Jin, C.; Wang, Y. Molecular cloning and identification of a flavanone 3-hydroxylase gene from Lycium chinense, and its overexpression enhances drought stress in tobacco (2016), Plant Physiol. Biochem., 98, 89-100 .